4 reactions in ModelSEED biochemistry, ordered through shared intermediates.

1. 2 ATP + S-Adenosyl-L-methionine + L-Phenylalanine + Anthranilate => 2 PPi + 2 AMP + S-Adenosyl-homocysteine + 2 H+ + (3S)-3-benzyl-4-methyl-3,4-dihydro-1H-1,4-benzodiazepine-2,5-dione
  unnamed reaction, rxn47216
2. O2 + 2-Oxoglutarate + (3S)-3-benzyl-4-methyl-3,4-dihydro-1H-1,4-benzodiazepine-2,5-dione => H2O + CO2 + Succinate + (Z)-dehydrocyclopeptine
  cyclopenin dioxygenase, rxn46034
3. O2 + 2-Oxoglutarate + (Z)-dehydrocyclopeptine => CO2 + Succinate + (-)-cyclopenin
  cyclopenin dioxygenase, rxn43415
4. (-)-cyclopenin <=> H+ + 2,3-dihydroxy-4-phenylquinoline + methyl isocyanate
  unnamed reaction, rxn41357

Name of this MetaCyc pathway: viridicatin biosynthesis
Classes: Alkaloid Biosynthesis; Nitrogen-Containing Secondary Compound Biosynthesis; Secondary Metabolite Biosynthesis